The pathway exporting NO from erythrocytes requires transnitrosylation of AE1 by SNO-Hb
Emerging Role of Protein-Protein Transnitrosylation in Cell Signaling Pathways. Tomohiro Nakamura, et al. Antioxid Redox Signal. 2013 Jan 20;18(3):239-249. PMC3518546, F1

The pathway exporting NO from erythrocytes requires transnitrosylation of AE1 by SNO-Hb. Hb, which is S-nitrosylated at Cys93 (forming SNO-Hb), undergoes conformational change from the R-state to T-state (1), allowing binding to the cytoplasmic tail of AE1 (2). SNO-Hb transnitrosylates AE1, forming SNO-AE1 (3). SNO-AE1 then facilitates export of the NO group out of red blood cells, enabling NO to act as a vasorelaxing factor (4). AE1, anion exchanger 1; Hb, hemoglobin; NO, nitric oxide; SNO, S-nitrosothiol.

Automatic matches of the figure's words to Homo sapiens gene names (unchecked): SLC4A1, SKIL, SBNO2, SBNO1, GSTM1
